Organism: Caenorhabditis elegans

Ligands in cell-cell communication lists:
- cdh-4 (Cadherin-4): listed by Armingol 2022; Neuronal communication; membrane-bound; FAT atypical cadherin to LAR-RPTP; literature supported
- nid-1: listed by Armingol 2022; Cell adhesion; ecm-component; Nidogen to LAR-RPTP; literature supported

Receptor: ptp-3
Protein name: Tyrosine-protein phosphatase Lar-like